2,7-Anhydro-alpha-N-acetylneuraminic acid (cpd02752) in ModelSEED biochemistry

formula C11H16NO8, charge -1, mass 290.0; SMILES CC(=O)N[C@H]1[C@H]2O[C@@](C(=O)[O-])(C[C@@H]1O)O[C@@H]2[C@H](O)CO; InChIKey NCMJSVDTRDLWJE-YRMXFSIDSA-M

Synonyms: 2,7-AN; 2,7-anhydro-alpha-N-acetylneuraminate; an alpha-sialyl group

KEGG C04521; MetaCyc CPD-6182

Formed in:
- N-ACETYLNEURAMINATE-GLYCOSIDES <=> 2,7-Anhydro-alpha-N-acetylneuraminic acid + ALPHA-SIALYL-GROUPS (rxn18943, EC 4.2.2.15)
- N-ACETYLNEURAMINATE-GLYCOSIDES <=> 2,7-Anhydro-alpha-N-acetylneuraminic acid + Alcohols (rxn46938, EC 4.2.2.15)
- H+ [outside] + 2,7-Anhydro-alpha-N-acetylneuraminic acid [outside] <=> H+ [inside] + 2,7-Anhydro-alpha-N-acetylneuraminic acid [inside] (rxn58543)
- N-Acetyl-alpha-neuraminate <=> H2O + 2,7-Anhydro-alpha-N-acetylneuraminic acid (rxn59628)